long chain fatty acid ester synthesis (engineered)

Source: MetaCyc pathway diagram

Processes:
1. pyruvate + H+ => acetaldehyde + CO2
   catalysed by: pyruvate decarboxylase 3; pyruvate decarboxylase; PDC [cytoplasm] (inhibited by potassium chloride [cytoplasm], K+ [cytoplasm]); pyruvate decarboxylase 2; Pdc; Cre03.g165700.t1.2; pyruvate decarboxylase 1; pyruvate decarboxylase / pyruvate ferredoxin oxidoreductase (PorB, PorA, PorD, PorG)
2. acetaldehyde + UQH2 => ethanol + UQ
   catalysed by: AdhB; alcohol dehydrogenase (quinone) (AdhA, AdhS, AdhB)
3. coenzyme A + a long-chain fatty acid + ATP => diphosphate + AMP + a long-chain acyl-CoA
   catalysed by: long-chain acyl-CoA synthetase 7 [peroxisome]; FATP-2 [peroxisomal membrane]; AT4G23850; LACS 1 [endoplasmic reticulum membrane] (needs or is activated by Mg2+ [endoplasmic reticulum membrane]) (inhibited by 5,8,11,14-icosatetraynoate [endoplasmic reticulum membrane], triacsin C [endoplasmic reticulum membrane]); long-chain-fatty-acid—CoA ligase; AT1G64400; long-chain-fatty-acid--CoA ligase 1; AT4G11030; AT2G47240; medium-chain acyl-CoA synthetase [peroxisomal membrane]; long-chain acyl-CoA synthetase 6 [peroxisome]; long-chain acyl-CoA synthetase 9 [plastid envelope]; AT2G04350
4. a long-chain acyl-CoA + ethanol => coenzyme A + a long-chain acyl ethyl ester
   catalysed by: AtfA

Identifier: PWY-6873
